XDH (Homo sapiens): relations recorded in Comparative Toxicogenomics Database
Gene-to-gene relations here were derived automatically, often by joining two papers through a shared chemical. They need not mean that one gene acts on the other.

XDH catalyses a step that follows the step catalysed by CYP1A2 [PMID 19215233].
XDH catalyses a step that precedes the step catalysed by AGT [PMID 17666345, 20888885]; CBLIF [PMID 7929072, 11750760]; IFNG [PMID 20888885, 28242320, 34352350]; IL1B [PMID 19158351]; INS [PMID 20888885, 20960276, 26364587]; NOS3 [PMID 20562903, 20888885]; SOD2 [PMID 10334867, 15964507, 16619034, 17895890, 18930813, 19265433 and 3 more]; TNF [PMID 20888885, 32613688].
XDH changes the state of ATP5PF [PMID 15949477, 19158351]; BCL2 [PMID 17136320, 19158351]; BID [PMID 15126337, 19158351, 19464277, 20888885, 23660334]; CASP1 [PMID 9091892, 18403674, 18604214, 19158351, 22036979]; CASP3 [PMID 10222263, 15126337, 19158351, 19464277, 20888885, 23660334 and 1 more]; CASP7 [PMID 10222263, 20888885]; CCL2 [PMID 9091892, 19158351, 19555678, 22036979]; CCL5 [PMID 13678430, 20888885]; CXCL10 [PMID 13678430, 20888885]; CXCL8 [PMID 8969274]; CYCS [PMID 10222263, 10356289, 10358093, 20888885]; GAPDH [PMID 23009681]; GUCY1A1 [PMID 20888885]; GUCY1B1 [PMID 20888885]; HPRT1 [PMID 20888885, 22303861, 28454271]; IDO1 [PMID 16834326, 20888885]; IFNG [PMID 13678430, 20888885]; IL10 [PMID 13678430, 20888885]; IL1B [PMID 9091892, 18403674, 18604214, 19158351, 21051542, 22036979 and 1 more]; IL1RN [PMID 9091892, 19158351, 22036979, 36850003]; IL2 [PMID 19158351, 22429591]; IL5 [PMID 13678430, 20888885]; IL6 [PMID 9091892, 19158351, 22036979, 36850003]; MMP2 [PMID 11929863, 17561096, 19158351]; MT1A [PMID 10548558, 20888885].
XDH changes the state of PARP1 [PMID 9091892, 10811113, 15126337, 16024610, 19158351, 20888885 and 3 more]; PRNP [PMID 19158351, 19697239]; PTK2 [PMID 9388267, 9706149, 9755104, 10811113, 10828028, 12606818 and 15 more]; PYCARD [PMID 9091892, 19158351, 22036979, 29960001]; SERPINE1 [PMID 7929072, 11681624, 19555678]; TGFB1 [PMID 9091892, 19158351, 19268487, 19555678, 22036979, 27542954]; TK1 [PMID 20888885, 22303861, 28454271]; TNF [PMID 13678430, 20888885]; TP53 [PMID 17136320, 19158351, 22886373].
XDH controls consumption of 1-methyl-7H-xanthine [PMID 19215233]; 2-nitroanisole [PMID 14729594]; caffeine [PMID 14586384, 14586387, 15199075, 15327588, 15980104]; chlorzoxazone [PMID 14586387]; dextromethorphan [PMID 15199075]; diquat [PMID 7929072]; ethanol [PMID 19158351]; hypoxanthine [PMID 2610112, 7929072, 8670112, 17301077, 18538891, 18538892 and 1 more]; menadione [PMID 19555678]; paraquat [PMID 7929072].
XDH controls production of 1-methyluric acid [PMID 19215233]; 7,9-dihydro-1H-purine-2,6,8(3H)-trione [PMID 6094556, 8670112, 9091892, 12637268, 17301077, 19158351 and 2 more]; hydroxyl [PMID 7929072]; nitric oxide [PMID 20888885]; reactive oxygen species [PMID 19158351]; superoxide [PMID 19555678].
XDH has its expression controlled by PPARA [PMID 19710929]; TGFB1 [PMID 30165855].
XDH has its state changed by AQP7 [PMID 11972053, 32406909]; AQP9 [PMID 11972053, 19341753, 32406909]; AS3MT [PMID 28537708, 32406909]; CTSL [PMID 23968587, 32406909]; GSTO1 [PMID 16930657, 32406909]; PNP [PMID 12928150, 19248796, 32406909]; SLCO1B1 [PMID 16479312, 32406909].
XDH is affected by (+)-taxifolin [PMID 19555678]; 17beta-estradiol [PMID 20660070, 30165855]; 2,3,7,8-tetrachlorodibenzodioxine [PMID 11243847, 15251184, 15328365, 15800033, 16054898, 16226770 and 11 more]; Aflatoxin B2 alpha [PMID 30157460]; Arsenic [PMID 25304211, 32525701]; L-ascorbic acid [PMID 28285367]; Lactic Acid [PMID 30851411]; N(alpha)-methyl-L-tryptophan [PMID 31054353]; O-methyleugenol [PMID 32234424]; Senkirkine [PMID 26100227]; Zinc deficiency [PMID 18593933]; acetaldehyde [PMID 18845238]; aflatoxin B1 [PMID 15890375, 20106945, 27153756]; aldehyde [PMID 25014914]; allopurinol [PMID 1314387, 1447108, 3677084, 8021293, 8891675, 9042306 and 14 more]; aristolochic acid A [PMID 33212167]; arsenite(3-) [PMID 32406909]; avobenzone [PMID 31016361]; benzo[a]pyrene [PMID 27901495, 30157460, 32234424]; bosentan [PMID 29761207]; butanal [PMID 26079696]; cadmium dichloride [PMID 25882684]; cisplatin [PMID 21151649, 27392435]; crocidolite asbestos [PMID 25351596]; cyclosporin A [PMID 20106945, 27989131].
XDH is affected by diallyl trisulfide [PMID 34995734]; dioxygen [PMID 1314387, 16226770]; ethanol [PMID 18845238, 23273579]; febuxostat [PMID 21449597, 35430257, 35866629]; formaldehyde [PMID 27664576]; fructose [PMID 19158351]; hydrogen peroxide [PMID 28285367]; hypoxanthine; indometacin [PMID 12498302, 12566098, 17351913, 19470405]; lead(0) [PMID 19921347]; liraglutide [PMID 35985417]; methylarsonous acid [PMID 23487506]; methylglyoxal [PMID 35985417]; methylisothiazolinone [PMID 31629900]; mitomycin C [PMID 16226770]; molybdate [PMID 34320920]; nickel atom [PMID 24768652, 25583101]; obeticholic acid [PMID 27939613]; ochratoxin A [PMID 17316727, 30559759]; palytoxin [PMID 23142474]; paracetamol [PMID 21420995, 29067470, 33387578]; pentanal [PMID 26079696]; perfluorononanoic acid [PMID 32588087]; permethrin [PMID 37047231]; pirinixic acid [PMID 19710929].
XDH is affected by progesterone [PMID 20660070]; propanal [PMID 26079696]; pyrrolizidine alkaloid [PMID 26100227]; quercetin [PMID 19215233]; raloxifene hydrochloride [PMID 20888885]; rotenone [PMID 21570952]; silicon dioxide [PMID 21602193, 25351596]; sodium arsenite [PMID 24570342, 29301061, 29361514]; trichostatin A [PMID 24935251]; tungsten [PMID 34320920]; valproic acid [PMID 29154799]; zoledronic acid [PMID 24714768].
XDH is in a complex with G3BP1.